Ligand: PACAP27
Organism: Mus musculus

Receptors in cell-cell communication lists:
- Adcyap1r1 (Pituitary adenylate cyclase-activating polypeptide type I receptor): listed by Yuzwa 2016